EC 4.4.1.37: intrinsic cysteine-dependent pyridinium-3,5-bisthiocarboxylic acid mononucleotide synthase

Reaction catalysed:
- pyridinium-3,5-dicarboxylate mononucleotide + [LarE protein]-L-cysteine + ATP = [LarE protein]-dehydroalanine + pyridinium-3-carboxylate-5-thiocarboxylate mononucleotide + AMP + diphosphate + H(+)
- [LarE protein]-L-cysteine + pyridinium-3-carboxylate-5-thiocarboxylate mononucleotide + ATP = pyridinium-3,5-bisthiocarboxylate mononucleotide + [LarE protein]-dehydroalanine + AMP + diphosphate + H(+)
Other names: P2CMN sulfurtransferase; P2TMN synthase; pyridinium-3,5-biscarboxylic acid mononucleotide sulfurtransferase; pyridinium-3,5-bisthiocarboxylic acid mononucleotide synthase
Comments:
- This enzyme, found in Lactobacillus plantarum, is involved in the biosynthesis of a nickel-pincer cofactor.
- The process starts when one enzyme molecule adenylates pyridinium-3,5-dicarboxylate mononucleotide (P2CMN) and covalently binds the adenylated product to an intrinsic cysteine residue.
- Next, the enzyme cleaves the carbon-sulfur bond, liberating pyridinium-3-carboxylate-5-thiocarboxylate mononucleotide (PCTMN) and leaving a 2-aminoprop-2-enoate (dehydroalanine) residue attached to the protein.
- Since the cysteine residue is not regenerated in vivo, the enzyme is inactivated during the process.
- A second enzyme molecule then repeats the process with PCTMN, adenylating it and covalently binding it to the same cysteine residue, followed by liberation of pyridinium-3,5-bisthiocarboxylate mononucleotide (P2TMN) and the inactivation of the second enzyme molecule.
- cf. EC 4.4.1.45.
Class: Lyases (EC 4.-.-.-) > Carbon-sulfur lyases (EC 4.4.-.-) > Carbon-sulfur lyases (EC 4.4.1.-)
Rhea reactions: pyridinium-3,5-dicarboxylate mononucleotide + [LarE protein]-L-cysteine + ATP = [LarE protein]-dehydroalanine + pyridinium-3-carboxylate-5-thiocarboxylate mononucleotide + AMP + diphosphate + H(+) (RHEA:54788); [LarE protein]-L-cysteine + pyridinium-3-carboxylate-5-thiocarboxylate mononucleotide + ATP = pyridinium-3,5-bisthiocarboxylate mononucleotide + [LarE protein]-dehydroalanine + AMP + diphosphate + H(+) (RHEA:54892)

Swiss-Prot proteins (1 in 1 organisms):
- Lactiplantibacillus plantarum (strain ATCC BAA-793 / NCIMB 8826 / WCFS1) (Lactobacillus plantarum): larE (F9UST4)
